Organism: Homo sapiens
Source: DisGeNet, disease

Members (21):
1. BAP1, EGLN1, EGLN2, EPAS1, FH, GDNF, KIF1B, KMT2D, MAX, MDH2, MERTK, MET, MITF, RET, SDHA, SDHAF2, SDHB, SDHC, SDHD, TMEM127, VHL

Category: Malignant neoplasm of aortic body and other paraganglia